A compound

[Properties]
* Formula: C6H15N2O6P
* Exact mass: 242.0668
* Mol weight: 242.17

The compound described above: 2-Deoxystreptamine 4-phosphate
KEGG compound C03980

[Cross-references]
* PubChem: 6697
* ChEBI: 1088
* NIKKAJI: J2.745.066K
